Regulon: NhaR regulon
Organism: Citrobacter koseri ATCC BAA-895
Source: RegPrecise 3
Regulator type: Transcription factor
Regulation mode: activator
Size: 2 genes in 1 operons
Method: comparative genomics reconstruction; positions are relative to the first gene's start codon
Biological process: Osmotic stress response
Effector: Potassium ion
Regulator family: LysR
Regulator locus tag: CKO_03369
Regulog: NhaR - Enterobacteriales

Regulated operons:
Operon nhaA-nhaR
  Site: TCGTAAAAACCGA at -103 (score 5)
  nhaA (CKO_03370): Na+/H+ antiporter
  nhaR (CKO_03369): transcriptional activator of cation transport
